CYBA: pathway-derived functional interactions
Reactome functional interaction network. Organism: Homo sapiens.

- CYBA is functionally linked, without direction, to [same complex, same reaction, shared input] NCF1, NCF2, RAC2, S100A8, S100A9.
- CYBA is functionally linked, without direction, to [same complex, same reaction] CYBB, NCF4.
- CYBA is functionally linked, without direction, to [same complex, shared input] DVL2, FZD7, RAC1, RAC3, WNT5A.
- CYBA is functionally linked, without direction, to [same complex] NOX1, NOX3, NOX4, NOXA1, NOXO1.